Target: ITGB6
Organism: Homo sapiens
Identifier: P18564
Protein name: Integrin beta-6

Regulation collected from pathway and interaction resources:
TGFB1 (Transforming growth factor beta-1 proprotein) acts on ITGB6 [CellTalkDB, Cellinker, ELM, Fantom5, HINT, HPRD, Ramilowski2015, Reactome, connectomeDB2020, iTALK; PMID 10025398, 12415008, 22278742, 25383667, 25617764, 27033701, 28117447, 31792290, 31955848]
FN1 (Fibronectin) activates ITGB6 [CellTalkDB, ELM, Fantom5, HPMR, HPRD, LMPID, Ramilowski2015, STRING, Wang, connectomeDB2020, iTALK; PMID 1532572, 1694173, 17015452, 17158881, 18480047, 24658351, 27033701, 9117344]
TGFB3 (Transforming growth factor beta-3 proprotein) acts on ITGB6 [CellTalkDB, ELM, HINT, Reactome; PMID 11821050, 25383667, 31955848]
CSK (Tyrosine-protein kinase CSK) activates ITGB6 [Adhesome; PMID 10592173]
DOK1 (Docking protein 1) inhibits ITGB6 [SIGNOR; PMID 19118207]
DSPP (Dentin sialophosphoprotein) acts on ITGB6 [connectomeDB2020; PMID 27430624]
FBN1 (Fibrillin-1) acts on ITGB6 [CellTalkDB, Fantom5, STRING, iTALK; PMID 32196115]
ITGB1BP1 (Integrin beta-1-binding protein 1) inhibits ITGB6 [SIGNOR; PMID 19118207]
PRKCA (Protein kinase C alpha type) activates ITGB6 [Adhesome, Wang; PMID 10592173]
PTK2 (Focal adhesion kinase 1) activates ITGB6 [Adhesome; PMID 10592173]
SRC (Proto-oncogene tyrosine-protein kinase Src) activates ITGB6 [Adhesome, Wang; PMID 10592173]
TLN1 (Talin-1) activates ITGB6 [SIGNOR, Wang; PMID 19118207]
VTN (Vitronectin) activates ITGB6 [CellTalkDB, Cellinker, Fantom5, HPRD, Ramilowski2015, STRING, Wang, connectomeDB2020, iTALK; PMID 8120056]
Signalling regulators without a cited paper, each activates ITGB6: AKT1, CHAD, COL11A1, COL11A2, COL1A1, COL1A2, COL2A1, COL3A1, COL4A1, COL4A2, COL4A4, COL4A6, COL5A1, COL5A2, COL5A3, COL6A1, COL6A2, COL6A3, COL6A6, COMP, FYN, IBSP, LAMA1, LAMA2, LAMA3, LAMA4, LAMA5, LAMB1, LAMB2, LAMB3, LAMB4, LAMC1, LAMC2, LAMC3, PDPK1, PRKACA, PRKCD, PRKCE, PRKCQ, PRKD1, RELN, SPP1, THBS1, THBS2, THBS3, THBS4, TNN, TNR, TNXB, VWF [Wang]; TNC [CellTalkDB, Reactome, Wang]
Signalling regulators without a cited paper, each inhibits ITGB6: CAPN1, CAPN2 [Wang]
AR (Androgen receptor) regulates transcription of ITGB6 [HTRIdb; PMID 20610535]
Binding partners, no direction known: CAV1 [Adhesome, Wang; PMID 10592173]; FHL2 [Adhesome, HPRD, Lit-BM-17, SPIKE, Wang; PMID 10906324, 16713569]; FLNA [Adhesome, Wang; PMID 11807098]; ITGAV [Adhesome, DIP, HINT, HPRD, IntAct, Wang; PMID 1532572, 8120056, 21677751, 25383667, 28117447, 28534487, 37704610, 8798654]; MAPK1 [Adhesome, InnateDB, Wang; PMID 11857080]; RACK1 [Adhesome, Wang; PMID 10965141]

Intercellular roles and location: adhesion, cell surface, extracellular, intracellular, matrix adhesion, plasma membrane, plasma membrane transmembrane, receptor, transmembrane, transmembrane predicted
SignaLink pathways: TGF